The Peroxisome Proliferator-activated Receptor Gamma Coactivator 1-beta (PGC-1a) Family (TC 8.A.246)
============================================================

Transporter Classification Database family. Class 8: Accessory Factors Involved in Transport; subclass 8.A: Auxiliary transport proteins.

The Peroxisome Proliferator-activated Receptor Gamma Coactivator 1-beta (PGC-1a) Family

It plays a role as a stimulator of transcription factors and nuclear receptor activities (Kressler et al. 2002). It activates transcriptional activity of estrogen receptor alpha, nuclear respiratory factor 1 (NRF1) and glucocorticoid receptor in the presence of glucocorticoids, and may play a role in constitutive non-adrenergic-mediated mitochondrial biogenesis as suggested by increased basal oxygen consumption and mitochondrial number when overexpressed. May be involved in fat oxidation and non-oxidative glucose metabolism and in the regulation of energy expenditure. It induces the expression of PERM1 in the skeletal muscle in an ESRRA-dependent manner.

In mice, repression of Pgc-1α alone induced RPE and retinal degeneration and drusen-like deposits. In vitro inhibition of PGC1A by CRISPR-Cas9 gene editing in human retinal pigment epithelium (RPE) (ARPE19- PGC1A KO) affected the expression of genes responsible for lipid metabolism, fatty acid β-oxidation (FAO), fatty acid transport, low-density lipoprotein (LDL) uptake, cholesterol esterification, cholesterol biosynthesis, and cholesterol efflux (Zhou et al. 2024). Moreover, inhibition of PGC1A in RPE cells caused lipid droplet accumulation and lipid peroxidation. ARPE19-PGC1A KO cells also showed reduced mitochondrial biosynthesis, impaired mitochondrial dynamics and activity, reduced antioxidant enzymes, decreased mitochondrial membrane potential, loss of cardiolipin, and increased susceptibility to oxidative stress (Zhou et al. 2024). These data demonstrate the crucial role of PGC-1α in regulating lipid metabolism and provide n insight into the mechanisms involved in lipid and drusen accumulation in the RPE and retina during aging and AMD. This may pave the way for developing novel therapeutic strategies targeting PGC-1α.